adenosine deoxyribonucleotides de novo biosynthesis (PWY-7227)

Organism: Pseudomonas aeruginosa PAO1
Source: PAMDB

Reactions of these enzymes among the pathway's metabolites:
1. dADP + Adenosine triphosphate => Adenosine diphosphate + dATP + ADP; enzyme: Nucleoside diphosphate kinase (ndk)

Proteins:
Ribonucleoside-diphosphate reductase 1 subunit alpha (nrdA, PA1156); Ribonucleoside-diphosphate reductase 1 subunit beta (nrdB, PA1155); Nucleoside diphosphate kinase (ndk, PA3807)

Metabolites:
ATP; dATP; H2O; dADP; ADP